# STRN3
Organism: Homo sapiens
Identifier: Q13033
Protein name: Striatin-3

Regulation collected from pathway and interaction resources:
AR (Androgen receptor) regulates transcription of STRN3 [HTRIdb; PMID 20610535]
FOXP3 (Forkhead box protein P3) regulates transcription of STRN3 [HTRIdb; PMID 20554955]
Binding partners, no direction known: CTTNBP2NL [HINT, IntAct; PMID 18782753, 24366813, 26496610, 33961781]; GABARAPL1 [HuRI, IntAct; PMID 32296183]; MOB4 [HINT, IntAct; PMID 18782753, 24366813, 26496610, 33633399, 33961781]; PPP2CA [BioGRID, HINT; PMID 10681496, 18782753, 26496610, 28330616, 33633399, 33961781, 35271311]; PPP2R1A [HINT, HPRD, HuRI, IntAct; PMID 17540176, 18782753, 26496610, 28330616, 32589942, 33633399, 33961781, 35271311, 32296183]; PPP2R1B [HINT, HPRD; PMID 17540176, 18782753, 24366813, 26496610, 33961781]; SIKE1 [HINT, HuRI, IntAct; PMID 18782753, 24366813, 26496610, 30622739, 33961781, 35271311, 32296183]; STK24 [HINT, IntAct, SPIKE; PMID 17353931, 18782753, 24366813, 26496610, 32707033, 33961781, 35271311, 17145710]; STRN [HINT, IntAct; PMID 18782753, 24366813, 26496610, 33961781, 35271311]; TRAF3IP3 [HINT, IntAct, SPIKE; PMID 18782753, 33961781]

Intercellular roles and location: intracellular